# cellulose degradation locus of Prevotella sp. Sc00028 (PUL0240)

Experimentally studied polysaccharide utilization locus (dbCAN-PUL).
Substrate: cellulose
Direction: degradation
Organism: Prevotella sp. Sc00028
Genome: JX424621, 4621-24098
Loci: AGH14016.1-AGH14025.1
Evidence: fosmid library screen, sequence homology analysis
PMID: 24448980
CAZyme families: GH26,GH31_3,GH9
Paper: Analysis of the bovine rumen microbiome reveals a diversity of Sus-like polysaccharide utilization loci from the bacterial phylum Bacteroidetes. 24448980, J Ind Microbiol Biotechnol. 2014 Mar;41(3):601-6. doi: 10.1007/s10295-013-1395-y. Epub 2014 Jan 22.

Several unique Sus-like polysaccharide utilization loci (PULs) were identified from bacteria resident in bovine rumen microbiomes through functional screening of a fosmid library. The loci were phylogenetically assigned to the genus Prevotella within the phylum Bacteroidetes. These findings were augmented by a bioinformatic re-evaluation of ruminal Prevotella genomes, revealing additional loci not previously reported in the literature. Analysis of Bacteroidales-affiliated genomes reconstructed from a bovine rumen metagenome in a previous study further expanded the diversity of Sus-like PULs resident in this microbiome. Our findings suggest that Sus-like systems represent an important mechanism for degradation of a range of plant-derived glycans in ruminants.

Genes in order:

AGH14016.1, 1-2259 (-): CAZyme, GH31_3
AGH14017.1, 2385-3962 (-): CAZyme, GH5_4
AGH14018.1, 4135-5118 (-): CAZyme, GH26
AGH14019.1, 5224-7731 (-): hypothetical protein
AGH14020.1, 7750-9081 (-): hypothetical protein
AGH14021.1, 9081-10862 (-): SusD
AGH14022.1, 10881-14162 (-): transporter, TC 1.B.14.6.1
AGH14023.1, 14500-16857 (-): CAZyme, GH9
AGH14024.1, 16860-17888 (-): signal transduction protein, Aminotran_1_2
AGH14025.1, 18030-19478 (+): esterase